Comparison of Pathways Leading to Fulvenone (Center), Showing Active (Left) and Suppressed (Right) Channels, Utilizing Operando PEPICO Spectroscopy
Facile Decarbonylation
Suppresses the Ortho Effect and Ketene Formation
in the Catalytic Pyrolysis of Substituted
Benzaldehyde Lignin Model Compounds. Xiangkun Wu, et al. J Org Chem. 2025 Sep 25;90(39). PMC12501935, F1
